Text mining of the figure suggests these Homo sapiens genes: TNF, CDC42, RHOA, MLPH

Caption: The mechanism of signaling transduction of vascular permeability. NO, Nitric Oxide; VEGF, vascular endothelial growth factor; TNF, Tumor necrosis factor; PKC, Protein kinase C; PDE, Phosphodiesterase; cGMP, Cyclic guanosine monophosphate; PKG, Protein kinase G; cAMP, Cyclic adenosine monophosphate; PKA, Protein Kinase A; PTK, Protein Tyrosine Kinase; RhoA, Ras homolog gene family member A; ROCK, Rho-associated coiled-coil-containing protein kinase; ROS, Reactive oxygen species; Rac, Ras-related C3 botulinum toxin substrate 1; PAK, p21-Activated Kinase; Cdc42, Cell division control protein 42; AR, Androgen receptor; MLC, Myosin light chain; MLCP, Myosin light chain phosphatase; MLCK, Myosin Light Chain Kinase; MAPK, Mitogen-activated protein kinase; TNFR1, Tumor necrosis factor receptor 1. a) Ca2+-PKC/CaM pathway, the vascular permeability is regulated in the tight junction by controlling the phosphorylation level of MLC by MLCK; b) cGMP-PKG pathway, the vascular permeability is regulated by AQP activity and tight junctions through controlling the phosphorylation level of MLC by MLCK; c) cAMP-PKA pathway, the vascular permeability is regulated by adjusting the activity of MLCP and AQP; d) PTK-MAPK pathway, the vascular permeability is affected by regulating the tight junctions by FAK; e) SGP pathway (small G protein), the vascular permeability is regulated by adjusting the tight junction, the adherens junctions and the vesicles by Rho and Rac GTPases and by CDC42
Paper: Regulatory mechanisms, prophylaxis and treatment of vascular leakage following severe trauma and shock. Chen-Yang Duan, et al. Mil Med Res. 2017;4:11. PMC5370457, F1
Pathway figure: Mechanism of signaling transduction of vascular permeability
